Curated chemical-gene interactions, Comparative Toxicogenomics Database
Organism: Apis mellifera

The compound results in increased activity of protein:
- HSTRPA (PMID 29445768)

Interactions in context:
- [the compound results in increased activity of HSTRPA protein] which results in increased uptake of Calcium (PMID 29445768)

Compound: lauric acid (MeSH C030358)
